# Sema3e
Organism: Mus musculus
Protein name: Semaphorin-3E

Receptors in cell-cell communication lists:
1. Plxnd1 (Plexin-D1): listed by Baccin 2020, Cain 2020, CellChatDB v2, CellTalkDB, ConnectomeDB2025, LIANA mouse consensus, NicheNet v1, OmniPath ligrecextra, Skelly 2018; SEMA3 signalling; secreted signaling; stimulation; secreted ligand; curators' verdict: correct; PMID 22325954, 23270617, 15550623, 20664171, 17318185, 26633812, 19887479, 21724832
2. Nrp1 (Neuropilin-1): listed by Baccin 2020, Cain 2020, CellTalkDB, LIANA mouse consensus, OmniPath ligrecextra, Skelly 2018; secreted ligand; curators' verdict: correct; PMID 23063659, 22948112, 20664165, 27439112
3. Nrp2 (Neuropilin-2): listed by LIANA mouse consensus
4. Plxna1 (Plexin-A1): listed by CellTalkDB; PMID 11239433
5. Plxnb3 (Plexin-B3): listed by ConnectomeDB2025; inferred from the human pair; PMID 38628398